Biosynthetic pathways for neurosteroids in the quail brain
7α-Hydroxypregnenolone, a New Key Regulator of Locomotor Activity of Vertebrates: Identification, Mode of Action, and Functional Significance. Kazuyoshi Tsutsui, et al. Front Endocrinol (Lausanne). 2010;1:9. PMC3356142, F1

Biosynthetic pathways for neurosteroids in the quail brain. The black arrows indicate the biosynthetic pathways of neurosteroids identified previously in the quail brain. The red arrow indicates a newly identified biosynthetic pathway resulting in the biosynthesis of 7α-hydroxypregnenolone. Although the quail brain possesses both 7α- and 7β-hydroxypregnenolone, it is still unclear whether P450 7α can also convert pregnenolone to 7β-hydroxypregnenolone. See the text for details.
